MIR500B (Homo sapiens): relations recorded in Comparative Toxicogenomics Database

MIR500B is affected by chromium(6+) [PMID 35101437]; sodium arsenite [PMID 34032870].